MROH5 (Homo sapiens): relations recorded in Comparative Toxicogenomics Database

MROH5 is affected by Aflatoxin B2 alpha [PMID 30157460]; Resveratrol [PMID 23557933]; aflatoxin B1 [PMID 30157460]; benzo[a]pyrene [PMID 27901495, 30157460]; benzo[e]pyrene [PMID 30157460]; bisphenol A [PMID 31601247]; fulvestrant [PMID 31601247]; hydroquinone [PMID 29221148]; methapyrilene [PMID 30157460].